2-methylhexadecanoyl-CoA + 3 malonyl-CoA + 3 H(+) = 4-hydroxy-6-(3-methyl-2-oxoheptadecyl)pyran-2-one + 3 CO2 + 4 CoA
Rhea reaction RHEA:45932

Left side:
- 2-methylhexadecanoyl-CoA [2-methylhexadecanoyl-CoA(4−)]: CHEBI:84182; formula C38H64N7O17P3S, charge -4; SMILES CCCCCCCCCCCCCCC(C)C(=O)SCCNC(=O)CCNC(=O)[C@H](O)C(C)(C)COP(=O)([O-])OP(=O)([O-])OC[C@H]1O[C@@H](n2cnc3c(N)ncnc32)[C@H](O)[C@@H]1OP(=O)([O-])[O-]
- 3 x malonyl-CoA [malonyl-CoA(5−)]: CHEBI:57384; formula C24H33N7O19P3S, charge -5; SMILES CC(C)(COP(=O)([O-])OP(=O)([O-])OC[C@H]1O[C@@H](n2cnc3c(N)ncnc32)[C@H](O)[C@@H]1OP(=O)([O-])[O-])[C@@H](O)C(=O)NCCC(=O)NCCSC(=O)CC(=O)[O-]
- 3 x H(+) [hydron]: CHEBI:15378; formula H, charge 1; SMILES [H+]
Right side:
- 4-hydroxy-6-(3-methyl-2-oxoheptadecyl)pyran-2-one: CHEBI:85496; formula C23H38O4, charge 0; SMILES CCCCCCCCCCCCCCC(C)C(=O)Cc1cc(O)cc(=O)o1
- 3 x CO2 [carbon dioxide]: CHEBI:16526; formula CO2, charge 0; SMILES O=C=O
- 4 x CoA [coenzyme A(4−)]: CHEBI:57287; formula C21H32N7O16P3S, charge -4; SMILES CC(C)(COP(=O)([O-])OP(=O)([O-])OC[C@H]1O[C@@H](n2cnc3c(N)ncnc32)[C@H](O)[C@@H]1OP(=O)([O-])[O-])[C@@H](O)C(=O)NCCC(=O)NCCS
Reaction SMILES (left to right): CCCCCCCCCCCCCCC(C)C(=O)SCCNC(=O)CCNC(=O)[C@H](O)C(C)(C)COP(=O)([O-])OP(=O)([O-])OC[C@H]1O[C@@H](N2C=NC3=C2N=CN=C3N)[C@H](O)[C@@H]1OP(=O)([O-])[O-].CC(C)(COP(=O)([O-])OP(=O)([O-])OC[C@H]1O[C@@H](N2C=NC3=C2N=CN=C3N)[C@H](O)[C@@H]1OP(=O)([O-])[O-])[C@@H](O)C(=O)NCCC(=O)NCCSC(=O)CC(=O)[O-].CC(C)(COP(=O)([O-])OP(=O)([O-])OC[C@H]1O[C@@H](N2C=NC3=C2N=CN=C3N)[C@H](O)[C@@H]1OP(=O)([O-])[O-])[C@@H](O)C(=O)NCCC(=O)NCCSC(=O)CC(=O)[O-].CC(C)(COP(=O)([O-])OP(=O)([O-])OC[C@H]1O[C@@H](N2C=NC3=C2N=CN=C3N)[C@H](O)[C@@H]1OP(=O)([O-])[O-])[C@@H](O)C(=O)NCCC(=O)NCCSC(=O)CC(=O)[O-].[H+].[H+].[H+]>>CCCCCCCCCCCCCCC(C)C(=O)CC1=CC(O)=CC(=O)O1.O=C=O.O=C=O.O=C=O.CC(C)(COP(=O)([O-])OP(=O)([O-])OC[C@H]1O[C@@H](N2C=NC3=C2N=CN=C3N)[C@H](O)[C@@H]1OP(=O)([O-])[O-])[C@@H](O)C(=O)NCCC(=O)NCCS.CC(C)(COP(=O)([O-])OP(=O)([O-])OC[C@H]1O[C@@H](N2C=NC3=C2N=CN=C3N)[C@H](O)[C@@H]1OP(=O)([O-])[O-])[C@@H](O)C(=O)NCCC(=O)NCCS.CC(C)(COP(=O)([O-])OP(=O)([O-])OC[C@H]1O[C@@H](N2C=NC3=C2N=CN=C3N)[C@H](O)[C@@H]1OP(=O)([O-])[O-])[C@@H](O)C(=O)NCCC(=O)NCCS.CC(C)(COP(=O)([O-])OP(=O)([O-])OC[C@H]1O[C@@H](N2C=NC3=C2N=CN=C3N)[C@H](O)[C@@H]1OP(=O)([O-])[O-])[C@@H](O)C(=O)NCCC(=O)NCCS
Status: approved, chemically balanced.

Enzymes curated in Swiss-Prot (1 proteins, 1 organisms):
- Mycobacterium tuberculosis (strain ATCC 25618 / H37Rv): pks18, Alpha-pyrone synthesis polyketide synthase-like Pks18 (P9WPF1; physiological direction left-to-right; experimental; PMID:15984864)

Literature: PMID:15984864
